A drug

Properties:
  Component: Monoammonium glycyrrhizinate, Glycine, (L-Cysteine hydrochloride hydrate | L-Cysteine)

Efficacy:
  Antiallergic, Liver function improving agent

This drug is Monoammonium glycyrrhizinate, glycine and L-cysteine hydrochloride.
KEGG drug D04990
Also called: Stronger neo minophagen C (TN)

Classification:
  Therapeutic category of drugs in Japan > 3  Agents affecting metabolism > 39  Other agents affecting metabolism > 391  Liver disease agents > 3919  Others
  Therapeutic category of drugs in Japan > 4  Agents affecting cellular function > 44  Allergic agents > 449  Miscellaneous > 4490  Miscellaneous

Comment:
  Therapeutic category: 3919 4490
  Product: D04990<JP>

Cross-references:
  PubChem: 47206720
